Class: enzyme

Ligands:
1. Approved drug: gabexate (inhibitor, inhibition, selective; pIC50 8.5; human; PMID 11172730)
2. Approved drug: nafamostat (inhibitor, inhibition; pIC50 10.0; human; PMID 12939527)
3. RWJ-56423 (inhibitor, inhibition; pKi 8.0; human; PMID 12930148)

Target: tryptase alpha/beta 1
Family: S1: Chymotrypsin
Genes: human TPSAB1